Characterised fungal biosynthetic genes: arthripenoids (FunBGCs)

Organism: Arthrinium sp. NF2194

Genes, in cluster order
- atnC (AYO60876.1): acetyltransferase AtnC